4,4',4''-(4-propyl-((1)H)-pyrazole-1,3,5-triyl) tris-phenol
Mus musculus, Comparative Toxicogenomics Database, MeSH C486184

4,4',4''-(4-propyl-((1)H)-pyrazole-1,3,5-triyl) tris-phenol results in increased expression of mRNA:
- Akirin1, Btbd10, C2cd2l, Cdc42se1, Chst8, Crispld2, Dennd2a, Eif2s2, Etf1, Ltf, Map2k1, Naip1, Nup50, Pde12, Ppp1r15b, Ppp4r1, Prrx2, Mak16, Rrp1b, Slc7a6, Synpo, Tmem183a, Ube2f, Utp6 (PMID 25575267)
- Esr1 (PMID 15236189)
- Fos (PMID 21813366)
- Kiss1 (PMID 29939337)
- Tacr1 (PMID 19627578)
- Wnt4 (PMID 22445810)

4,4',4''-(4-propyl-((1)H)-pyrazole-1,3,5-triyl) tris-phenol results in decreased expression of mRNA:
- Acrbp, Akap17b, Amer1, Qtgal, Bmf, Cd99l2, Cnrip1, Dtx4, Ip6k2, Lpar4, Lsm10, Mir99ahg, Pik3ip1, Polg2, Sirt3, Thra, Zfp688 (PMID 25575267)
- Tac2, Tacr3 (PMID 19627578)
- Wnt11 (PMID 22445810)

4,4',4''-(4-propyl-((1)H)-pyrazole-1,3,5-triyl) tris-phenol results in increased expression of protein:
- Esr1 (PMID 27037955)
- Ins2 (PMID 18446233)

4,4',4''-(4-propyl-((1)H)-pyrazole-1,3,5-triyl) tris-phenol affects the expression of mRNA:
- Tac1 (PMID 19627578)

Interactions in context:
- 4,4',4''-(4-propyl-((1)H)-pyrazole-1,3,5-triyl) tris-phenol inhibits the reaction [Chlorodiphenyl (54% Chlorine) results in decreased expression of BCL2 protein] (PMID 24216299)
- 4,4',4''-(4-propyl-((1)H)-pyrazole-1,3,5-triyl) tris-phenol inhibits the reaction [Chlorodiphenyl (54% Chlorine) results in increased activity of CASP3 protein] (PMID 24216299)
- 4,4',4''-(4-propyl-((1)H)-pyrazole-1,3,5-triyl) tris-phenol inhibits the reaction [perfluorooctane sulfonic acid results in increased cleavage of CASP3 protein] (PMID 34303733)
- 4,4',4''-(4-propyl-((1)H)-pyrazole-1,3,5-triyl) tris-phenol inhibits the reaction [Chlorodiphenyl (54% Chlorine) results in decreased expression of CCND1 protein] (PMID 24216299)
- 4,4',4''-(4-propyl-((1)H)-pyrazole-1,3,5-triyl) tris-phenol inhibits the reaction [perfluorooctane sulfonic acid results in decreased expression of CCND1 protein] (PMID 34303733)
- 4,4',4''-(4-propyl-((1)H)-pyrazole-1,3,5-triyl) tris-phenol binds to and affects the folding of ESR1 protein mutant form (PMID 27721470)
- 4,4',4''-(4-propyl-((1)H)-pyrazole-1,3,5-triyl) tris-phenol binds to and results in increased activity of ESR1 protein (PMID 15465114, 18446233, 18499763)
- [4,4',4''-(4-propyl-((1)H)-pyrazole-1,3,5-triyl) tris-phenol binds to and results in increased activity of ESR1 protein] which results in increased phosphorylation of and results in increased activity of MAPK1 protein (PMID 18446233)
- [4,4',4''-(4-propyl-((1)H)-pyrazole-1,3,5-triyl) tris-phenol binds to and results in increased activity of ESR1 protein] which results in increased phosphorylation of and results in increased activity of MAPK3 protein (PMID 18446233)
- [4,4',4''-(4-propyl-((1)H)-pyrazole-1,3,5-triyl) tris-phenol binds to and results in increased activity of ESR1 protein] which results in increased secretion of Bicarbonates (PMID 18499763)
- ESR1 affects the reaction [4,4',4''-(4-propyl-((1)H)-pyrazole-1,3,5-triyl) tris-phenol results in increased expression of FOS mRNA] (PMID 21813366)
- 2-(2-amino-3-methoxyphenyl)-4H-1-benzopyran-4-one inhibits the reaction [4,4',4''-(4-propyl-((1)H)-pyrazole-1,3,5-triyl) tris-phenol results in increased expression of FOS mRNA] (PMID 21813366)
- GPER1 affects the reaction [4,4',4''-(4-propyl-((1)H)-pyrazole-1,3,5-triyl) tris-phenol results in increased expression of FOS mRNA] (PMID 21813366)
- RTKI cpd inhibits the reaction [4,4',4''-(4-propyl-((1)H)-pyrazole-1,3,5-triyl) tris-phenol results in increased expression of FOS mRNA] (PMID 21813366)
- 4,4',4''-(4-propyl-((1)H)-pyrazole-1,3,5-triyl) tris-phenol inhibits the reaction [Dinitrochlorobenzene results in increased expression of IFNG protein] (PMID 30017638)
- 4,4',4''-(4-propyl-((1)H)-pyrazole-1,3,5-triyl) tris-phenol promotes the reaction [Lipopolysaccharides results in increased expression of IL12A protein] (PMID 30017638)
- 4,4',4''-(4-propyl-((1)H)-pyrazole-1,3,5-triyl) tris-phenol promotes the reaction [Toluene 2,4-Diisocyanate results in increased expression of IL13 protein] (PMID 30017638)
- [4,4',4''-(4-propyl-((1)H)-pyrazole-1,3,5-triyl) tris-phenol co-treated with Toluene 2,4-Diisocyanate] results in increased expression of IL33 protein (PMID 30445053)
- 4,4',4''-(4-propyl-((1)H)-pyrazole-1,3,5-triyl) tris-phenol promotes the reaction [Toluene 2,4-Diisocyanate results in increased expression of IL33 protein] (PMID 30017638)
- 4,4',4''-(4-propyl-((1)H)-pyrazole-1,3,5-triyl) tris-phenol promotes the reaction [Toluene 2,4-Diisocyanate results in increased expression of IL4 protein] (PMID 30017638)
- 4,4',4''-(4-propyl-((1)H)-pyrazole-1,3,5-triyl) tris-phenol promotes the reaction [Toluene 2,4-Diisocyanate results in increased expression of IL5 protein] (PMID 30017638)
- Fulvestrant inhibits the reaction [4,4',4''-(4-propyl-((1)H)-pyrazole-1,3,5-triyl) tris-phenol results in increased expression of INS2 protein] (PMID 18446233)
- perfluorooctane sulfonic acid inhibits the reaction [4,4',4''-(4-propyl-((1)H)-pyrazole-1,3,5-triyl) tris-phenol results in increased expression of KISS1 mRNA] (PMID 29939337)
- 4,4',4''-(4-propyl-((1)H)-pyrazole-1,3,5-triyl) tris-phenol inhibits the reaction [perfluorooctane sulfonic acid results in decreased phosphorylation of MAPK1 protein] (PMID 34303733)
- 4,4',4''-(4-propyl-((1)H)-pyrazole-1,3,5-triyl) tris-phenol inhibits the reaction [perfluorooctane sulfonic acid results in decreased phosphorylation of MAPK3 protein] (PMID 34303733)
- [4,4',4''-(4-propyl-((1)H)-pyrazole-1,3,5-triyl) tris-phenol co-treated with 2,3-bis(4-hydroxyphenyl)-propionitrile] results in decreased expression of POMC mRNA (PMID 29092056)

Effects on cell and tissue processes:
- 4,4',4''-(4-propyl-((1)H)-pyrazole-1,3,5-triyl) tris-phenol inhibits the reaction [perfluorooctane sulfonic acid results in increased apoptotic process], in Spermatocytes, Cell Line (PMID 34303733)
- 4,4',4''-(4-propyl-((1)H)-pyrazole-1,3,5-triyl) tris-phenol results in increased blastocyst formation, in Embryo, Mammalian (PMID 27037955)
- 4,4',4''-(4-propyl-((1)H)-pyrazole-1,3,5-triyl) tris-phenol results in increased cell population proliferation, in Insulin-Secreting Cells, Cells, Cultured (PMID 32805339)
- 4,4',4''-(4-propyl-((1)H)-pyrazole-1,3,5-triyl) tris-phenol inhibits the reaction [perfluorooctane sulfonic acid results in decreased cellular metabolic process], in Spermatocytes, Cell Line (PMID 34303733)
- [4,4',4''-(4-propyl-((1)H)-pyrazole-1,3,5-triyl) tris-phenol co-treated with Toluene 2,4-Diisocyanate] results in increased eosinophil migration, in Lung (PMID 30445053)
- 4,4',4''-(4-propyl-((1)H)-pyrazole-1,3,5-triyl) tris-phenol promotes the reaction [Toluene 2,4-Diisocyanate results in increased helper T cell chemotaxis], in Ear, Skin (PMID 30017638)
- [4,4',4''-(4-propyl-((1)H)-pyrazole-1,3,5-triyl) tris-phenol co-treated with Toluene 2,4-Diisocyanate] results in increased inflammatory response, in Lung (PMID 30445053)
- [4,4',4''-(4-propyl-((1)H)-pyrazole-1,3,5-triyl) tris-phenol co-treated with [bisphenol A co-treated with 4,4'-bisphenol F co-treated with bisphenol S]] results in increased negative regulation of cell population proliferation, in Spermatocytes, Cell Line (PMID 30196065)
- [4,4',4''-(4-propyl-((1)H)-pyrazole-1,3,5-triyl) tris-phenol co-treated with bisphenol S] results in increased negative regulation of cell population proliferation, in Spermatocytes, Cell Line (PMID 30196065)
- 4,4',4''-(4-propyl-((1)H)-pyrazole-1,3,5-triyl) tris-phenol results in increased positive regulation of acute inflammatory response to antigenic stimulus, in Ear, Skin (PMID 30017638)
- 4,4',4''-(4-propyl-((1)H)-pyrazole-1,3,5-triyl) tris-phenol results in increased positive regulation of apoptotic process, in Endometrium, Epithelium (PMID 25575267)
- 4,4',4''-(4-propyl-((1)H)-pyrazole-1,3,5-triyl) tris-phenol results in increased positive regulation of intracellular estrogen receptor signaling pathway, in Uterus (PMID 25575267)
- 4,4',4''-(4-propyl-((1)H)-pyrazole-1,3,5-triyl) tris-phenol promotes the reaction [Toluene 2,4-Diisocyanate results in increased positive regulation of myeloid dendritic cell chemotaxis], in Ear, Skin (PMID 30017638)
- 4,4',4''-(4-propyl-((1)H)-pyrazole-1,3,5-triyl) tris-phenol results in increased uterine epithelium development, in Endometrium, Epithelium (PMID 25575267)
- 4,4',4''-(4-propyl-((1)H)-pyrazole-1,3,5-triyl) tris-phenol results in increased voltage-gated sodium channel activity, in Ganglia, Spinal (PMID 31312012)
